Local and systemic inflammatory lipid profiling in a rat model of osteoarthritis with metabolic dysregulation
Local and systemic inflammatory lipid profiling in a rat model of osteoarthritis with metabolic dysregulation. H. M. de Visser, et al. PLoS One. 2018;13(4):e0196308. PMC5912715, F3

Pathways representing a selection of the most important studied oxylipins in plasma (A) and synovial fluid (B), mapped onto the main arachidonic acid (AA), docosahexaenoic acid (DHA) and linoleic acid (LA) metabolic pathways, corresponding to the observed changes in . The green boxes represents statistical significant higher values in control situation compared to the HF diet (A) or groove surgery (B), and red boxes for statistical significant higher oxylipin values in the HF diet (A) or groove surgery (B) compared to their control situation.

Candidate Homo sapiens genes, from OCR of the figure and alias matching: PTGS2, GYPE, PTGIS, PTOS2, LTA, LTC4S, PIGS, PTGS1, TAB2
Candidate Mus musculus genes, from OCR of the figure and alias matching: Ptgs2, Ptgis, Lta, Ltc4s, dm, fa, Pigs, Ptgs1, Tab2
